phenylmercury acetate degradation in an organism that the file does not name
Subsystem of OptFlux repository model iCyn731, a genome-scale metabolic model of an organism that the file does not name. It holds 1 reaction and 1 gene.
The model file names no subsystems; reactions are grouped by the subsystem or pathway that their identifiers have in BiGG, VMH, KEGG or MetaCyc, so a group may be only a fragment of its pathway.

1. Hg:NADP+ oxidoreductase, EC 1.16.1.1
   NADP + Hg ⇌ H+ + NADPH + Hg2+  (cytosol)
   Genes: Cyan7425_1976